BGN (biglycan)
Signalling relations curated in SPIKE. Organism: Homo sapiens.

Interacts with: MFAP2 (IP) [PMID 16189514]; SGCA (IP) [PMID 16189514]; COL1A1 (IP) [PMID 16189514]; THBS1 [PMID 19542224]; TGFB1 (IP) [PMID 16189514]; APP (IP) [PMID 16189514]